Kinetic measurements of one enzymatic reaction
Escherichia coli: enoyl-[acyl-carrier-protein] reductase (NADH) (EC 1.3.1.9), fabI (P0AEK4). Source: Inhibition of the Staphylococcus aureus NADPH-dependent enoyl-acyl carrier protein reductase by triclosan and hexachlorophene (PMID 10671494).
  forward direction; pH 7.5, 25 °C; Vmax 3.333e-05 ± 8.333e-06 mol s^-1 g^-1, concentration(unknown compound) 0.02 mg/ml, concentration(NADH) 0.0002 M, Km(Crotonyl-N-acetylcysteamine) 0.005 ± 0.0003 M

Reaction: NADH + H+ + Crotonyl-N-acetylcysteamine <-> NAD+ + Butanoyl-N-acetylcysteamine (SABIO-RK)